One lipid class (a kind of Ganglioside), from SwissLipids.
SMILES: [C@@]1(O[C@H]2[C@H]([C@H](O[C@H]([C@@H]2O)O[C@@H]3[C@H](O[C@@H](OC[C@@H]([C@@H](*)O)NC(=O)*)[C@@H]([C@H]3O)O)CO)CO)O[C@H]4[C@@H]([C@H]([C@@H](O)[C@H](O4)CO)O[C@H]5[C@@H]([C@@H](O[C@]6(O[C@]([C@@H]([C@H](C6)O)NC(C)=O)([C@@H]([C@H](O[C@]7(O[C@]([C@@H]([C@H](C7)O)NC(C)=O)([C@@H]([C@@H](CO)O)O)[H])C(=O)[O-])CO)O)[H])C([O-])=O)[C@H]([C@H](O5)CO)O)O)NC(C)=O)(O[C@]([C@H](NC(=O)C)[C@H](C1)O)([C@@H]([C@H](O[C@]8(O[C@]([C@@H]([C@H](C8)O)NC(C)=O)([C@@H]([C@@H](CO)O)O)[H])C([O-])=O)CO)O)[H])C([O-])=O

The entry described above is Ganglioside GQ1b.